Radulescu2008_NFkB_hierarchy_M_34_60_82 (BioModels MODEL7743631122)

Publication: PMID 18854041

NFkB model M(34,60,82)
This is a model of NFkB pathway functioning from hierarchy of models of decreasing complexity, created to demonstrate application of model reduction methods proposed in
Radulescu O, Gorban A., Zinovyev A., Lilienbaum. A. Robust simplifications of multiscale models in systems biology. Manuscript submitted.
The models are provided in CellDesigner v3.5 format. The name of the model M(x,y,z) should be deciphered as following:
x - number of species y - number of reactions z - number of parameters
Simulation protocol: The model can be simulated in CellDesigner directly, or in any simulator supporting events. The simulation period should be set up in 40 hours (t=144000 sec). The 'signal' event applies signal to the pathway at the moment t=20 hours=72000 sec.
For additional information please contact Andrei.Zinovyev at curie.fr

Compartments: default; nucleus

Species
- FTAx: symbol s22; protein; in nucleus; initial 0.000333333
- FTAz: symbol s65; protein; in nucleus; initial 0.000333333
- IkB_alpha [nucleus]: symbol s93; protein; initial 0
- csa17_degraded: symbol s108; degraded; in nucleus; initial 0; fixed
- sa4_degraded: symbol s109; degraded; in default; initial 0; fixed
- p105: symbol s110; protein; in default; initial 0
- sa438_degraded: symbol s111; degraded; in default; initial 0; fixed
- sa3_degraded: symbol s112; degraded; in default; initial 0; fixed
- mRNAp105: symbol s113; rna; in default; initial 0
- p50: symbol s114; protein; in default; initial 0
- p65 [default]: symbol s119; protein; initial 0
- sa9_degraded: symbol s120; degraded; in default; initial 0; fixed
- sa13_degraded: symbol s122; degraded; in default; initial 0; fixed
- IkB_alpha [default]: symbol s123; protein; initial 0
- sa12_degraded: symbol s124; degraded; in default; initial 0
- A20 [nucleus]: symbol s126; gene; initial 0
- mRNAA20: symbol s127; rna; in default; initial 0
- A20 [default]: symbol s128; protein; initial 0
- sa444_degraded: symbol s129; degraded; in default; initial 0; fixed
- IKKi: symbol s130; protein; in default; initial 0
- sa19_degraded: symbol s131; degraded; in default; initial 0; fixed
- IKKa: symbol s132; protein; in default; initial 0
- IKKn: symbol s133; protein; in default; initial 0
- sa20_degraded: symbol s134; degraded; in default; initial 0; fixed
- IKK: symbol s150; gene; in nucleus; initial 0
- sa96_degraded: symbol s153; degraded; in default; initial 0; fixed
- sa97_degraded: symbol s154; degraded; in default; initial 0; fixed
- csa21_degraded: symbol s156; degraded; in default; initial 0; fixed
- csa18_degraded: symbol s157; degraded; in default; initial 0; fixed
- csa9_degraded: symbol s158; degraded; in nucleus; initial 0; fixed
- InactivePRaseonp105: symbol s170; complex; in nucleus; initial 0
- ActivePRaseonp105: symbol s173; complex; in nucleus; initial 0
- mRNAIKB_alpha: symbol s178; rna; in default; initial 0
- ActivePRaseonIkB_alpha: symbol s185; complex; in nucleus; initial 0
- NFkB:IkB_alpha [default]: symbol s188; complex; initial 0
- NFkB:IKKa:Ikb_alpha: symbol s189; complex; in default; initial 0
- NFkB [default]: symbol s190; complex; initial 0
- IKKa:IKB_alpha: symbol s191; complex; in default; initial 0
- NFkB:IkB_alpha [nucleus]: symbol s192; complex; initial 0
- NFkB [nucleus]: symbol s195; complex; initial 0
- Promp105:RNAP1:p50p65: symbol s196; complex; in nucleus; initial 0
- Promp105:RNAP1:p50p65:IkBa: symbol s197; complex; in nucleus; initial 0
- Promp105:RNAP: symbol s198; complex; in nucleus; initial 6.66667e-06
- Promp105:RNAP:FTAX: symbol s199; complex; in nucleus; initial 0
- Promp105:RNAP1:FTAx:p50p65: symbol s200; complex; in nucleus; initial 0
- Promp105:RNAP1:FTAx:p50p65:IkBa: symbol s201; complex; in nucleus; initial 0
- PromIkBa:RNAP3: symbol s205; complex; in nucleus; initial 6.66667e-06
- PromIkBa:RNAP3:FTAz: symbol s206; complex; in nucleus; initial 0
- InactivePRaseonIkB_alpha: symbol s209; complex; in nucleus; initial 0
- PromIkBa:RNAP3:p50p65: symbol s212; complex; in nucleus; initial 0
- PromIkBa:RNAP3:p50p65:IkBa: symbol s213; complex; in nucleus; initial 0
- IkBa:RNAP3:FTAz:p50p65: symbol s214; complex; in nucleus; initial 0
- PromIkBa:RNAP3:FTAz:p50p65:IkB_alpha: symbol s215; complex; in nucleus; initial 0
- p65 [nucleus]: symbol s164; gene; initial 0; fixed

Reactions
1. re1 (heterodimer association): FTAx + Promp105:RNAP => Promp105:RNAP:FTAX
   rate = kf32 * s198 * s22 - kr32 * s199
2. re8 (heterodimer association): Promp105:RNAP:FTAX + NFkB [nucleus] => Promp105:RNAP1:FTAx:p50p65
   rate = kf64 * s195 * s199 - kr64 * s200
3. re14 (heterodimer association): NFkB [nucleus] + PromIkBa:RNAP3:FTAz => IkBa:RNAP3:FTAz:p50p65
   rate = kf56 * s195 * s206 - kr56 * s214
4. re15 (heterodimer association): IkB_alpha [nucleus] + PromIkBa:RNAP3:p50p65 => PromIkBa:RNAP3:p50p65:IkBa
   rate = kf57 * s93 * s212 - kr57 * s213
5. re19 (heterodimer association): NFkB [nucleus] + Promp105:RNAP => Promp105:RNAP1:p50p65
   rate = kf63 * s195 * s198 - kr63 * s196
6. re20 (heterodimer association): Promp105:RNAP1:p50p65 + IkB_alpha [nucleus] => Promp105:RNAP1:p50p65:IkBa
   rate = kf65 * s93 * s196 - kr65 * s197
7. re21 (heterodimer association): NFkB [nucleus] + PromIkBa:RNAP3 => PromIkBa:RNAP3:p50p65
   rate = kf55 * s195 * s205 - kr55 * s212
8. re22 (heterodimer association): Promp105:RNAP1:FTAx:p50p65 + IkB_alpha [nucleus] => Promp105:RNAP1:FTAx:p50p65:IkBa
   rate = kf66 * s93 * s200 - kr66 * s201
9. re23 (heterodimer association): IkB_alpha [nucleus] + IkBa:RNAP3:FTAz:p50p65 => PromIkBa:RNAP3:FTAz:p50p65:IkB_alpha
   rate = kf58 * s93 * s214 - kr58 * s215
10. re24 (heterodimer association): FTAz + PromIkBa:RNAP3 => PromIkBa:RNAP3:FTAz
   rate = kf48 * s65 * s205 - kr48 * s206
11. re25 (dissociation): Promp105:RNAP1:p50p65:IkBa => Promp105:RNAP + NFkB:IkB_alpha [nucleus]
   rate = kf67 * s197 - kr67 * s192 * s198
12. re26 (dissociation): Promp105:RNAP1:FTAx:p50p65:IkBa => Promp105:RNAP:FTAX + NFkB:IkB_alpha [nucleus]
   rate = kf68 * s201 - kr68 * s192 * s199
13. re27 (dissociation): PromIkBa:RNAP3:FTAz:p50p65:IkB_alpha => PromIkBa:RNAP3:FTAz + NFkB:IkB_alpha [nucleus]
   rate = kf60 * s215 - kr60 * s192 * s206
14. re28 (dissociation): PromIkBa:RNAP3:p50p65:IkBa => PromIkBa:RNAP3 + NFkB:IkB_alpha [nucleus]
   rate = kf59 * s213 - kr59 * s192 * s205
15. re31: InactivePRaseonp105 => ActivePRaseonp105
   catalysts: Promp105:RNAP1:FTAx:p50p65, Promp105:RNAP:FTAX, Promp105:RNAP, Promp105:RNAP1:p50p65
   rate = k33 * s198 + k34 * s199 + k69 * s196 + k70 * s200
16. re32: InactivePRaseonIkB_alpha => ActivePRaseonIkB_alpha
   catalysts: IkBa:RNAP3:FTAz:p50p65, PromIkBa:RNAP3:p50p65, PromIkBa:RNAP3, PromIkBa:RNAP3:FTAz
   rate = k49 * s205 + k50 * s206 + k62 * s214 + k61 * s212
17. re33: NFkB [nucleus] => csa17_degraded
   rate = k54 * s195
18. re34 (transcriptional activation): ActivePRaseonp105 => mRNAp105
   rate = k35 * s173
19. re35: p105 => sa4_degraded
   rate = k38 * s110
20. re36: mRNAp105 => sa3_degraded
   rate = k37 * s113
21. re37 (translational activation): mRNAp105 => p105 + mRNAp105
   rate = k36 * s113
22. re38: p105 => p50
   rate = k39 * s110
23. re39: p50 => sa438_degraded
   rate = k40 * s114
24. re40 (transcriptional activation): p65 [nucleus] => p65 [default]
   rate = k45p
25. re42: p65 [default] => sa9_degraded
   rate = k47 * s119
26. re44 (transcriptional activation): ActivePRaseonIkB_alpha => mRNAIKB_alpha
   rate = k51 * s185
27. re45: mRNAIKB_alpha => sa12_degraded
   rate = k27 * s178
28. re46: IkB_alpha [default] => sa13_degraded
   rate = k21 * s123
29. re47 (translational activation): mRNAIKB_alpha => IkB_alpha [default] + mRNAIKB_alpha
   rate = k22 * s178
30. re48 (transcriptional activation): A20 [nucleus] => mRNAA20
   catalyst: NFkB [nucleus]
   rate = k19 + k20 * s195
31. re49: IKKn => IKKa (active)
   rate = k1 * s133
32. re52: NFkB:IkB_alpha [default] => NFkB [default]
   rate = k12 * s188
33. re53: IKKn => sa19_degraded
   rate = k2 * s133
34. re56: IKKa (active) => sa20_degraded
   rate = k6 * s132
35. re57: IKKa:IKB_alpha => IKKa (active)
   rate = k8 * s191
36. re58 (heterodimer association): IKKa (active) + NFkB:IkB_alpha [default] => NFkB:IKKa:Ikb_alpha
   rate = k9 * s132 * s188
37. re59 (dissociation): NFkB:IKKa:Ikb_alpha => NFkB [default] + IKKa (active)
   rate = k10 * s189
38. re60: IKKi => sa444_degraded
   rate = k11 * s130
39. re61 (translational activation): mRNAA20 => A20 [default] + mRNAA20
   rate = k16 * s127
40. re62 (heterodimer association): p50 + p65 [default] => NFkB [default]
   rate = kf52 * s114 * s119 - kr52 * s190
41. re63: IKKa (active) => IKKi
   catalyst: A20 [default]
   rate = k5 * s132 + k4 * s132 * s128
42. re64 (transcriptional activation): IKK => IKKn
   rate = k3
43. re65 (heterodimer association): IkB_alpha [default] + NFkB [default] => NFkB:IkB_alpha [default]
   rate = kf13 * s190 * s123 - kr13 * s188
44. re66 (heterodimer association): IkB_alpha [default] + IKKa (active) => IKKa:IKB_alpha
   rate = k7 * s132 * s123
45. re67 (transport): NFkB [default] => 5 NFkB [nucleus]
   rate = kf15 * s190 - kr15 * s195
46. re68 (transport): 5 NFkB:IkB_alpha [nucleus] => NFkB:IkB_alpha [default]
   rate = kf28 * s192 - kr28 * s188
47. re69 (heterodimer association): NFkB [nucleus] + IkB_alpha [nucleus] => NFkB:IkB_alpha [nucleus]
   rate = kf14 * s195 * s93 - kr14 * s192
48. re70: mRNAA20 => sa96_degraded
   rate = k17 * s127
49. re71: A20 [default] => sa97_degraded
   rate = k18 * s128
50. re72 (transport): IkB_alpha [default] => 5 IkB_alpha [nucleus]
   rate = kf23 * s123 - kr23 * s93
51. re74: NFkB [default] => csa21_degraded
   rate = k53 * s190
52. re75: NFkB:IkB_alpha [default] => csa18_degraded
   rate = k71 * s188
53. re76: NFkB:IkB_alpha [nucleus] => csa9_degraded
   rate = k72 * s192

Parameters
k1 = 0; k2 = 0.000125; k3 = 1e-05; k4 = 0.1; k5 = 0.0015; k6 = 0.000125; k7 = 0.24; k8 = 0.1; k9 = 1.2; k10 = 0.1; k11 = 0.000125; k12 = 2e-05
kf13 = 0.5; kr13 = 0; kf14 = 0.5; kr14 = 0; kf15 = 0.0025; kr15 = 8e-05; k16 = 0.5; k17 = 0.0004; k18 = 0.0003; k20 = 5e-07; k19 = 0; k21 = 0.0001
k22 = 0.5; kf23 = 0.001; kr23 = 0.0005; k25 = 0; k27 = 0.0004; kf28 = 0.01; kr28 = 0; kf32 = 10; kr32 = 0.0001; k42 = 0.0005; k43 = 0.1; k33 = 0.0005
k34 = 0.1; k69 = 0.006; k70 = 0.06; k49 = 0.0005; k50 = 0.02; k61 = 0.06; k62 = 0.6; k35 = 0.01; k36 = 0.0041; k37 = 5e-05; k38 = 6e-05; k39 = 0.00013
k40 = 6.4e-05; kf41 = 10; kr41 = 0.0001; k44 = 0.016; k45 = 0.0053; k46 = 5e-05; k47 = 6.4e-05; kf48 = 10; kr48 = 0.0001; k51 = 0.025; kf52 = 0.003; kr52 = 0.001
k53 = 0.0002; k54 = 0.0002; kf55 = 0.62; kr55 = 0.00048; kf56 = 0.62; kr56 = 0.00048; kf57 = 18.4; kr57 = 0.055; kf58 = 18.4; kr58 = 0.055; kf59 = 0.0038; kr59 = 8e-13
kf60 = 0.0038; kr60 = 8e-13; kf63 = 0.62; kr63 = 0.00048; kf64 = 0.62; kr64 = 0.00048; kf65 = 18.4; kr65 = 0.055; kf66 = 18.4; kr66 = 0.055; kf67 = 0.0038; kr67 = 8e-13
kf68 = 0.0038; kr68 = 8e-13; k71 = 0.0002; k72 = 0.0002; prop65RNAP0 (concentration of promoters) = 6.66e-06; k45p (=k43*k45*prop65RNAP0 / k46) = 5.5e-05

Events
- signal: when time > 72000, set k1 = 0.0025